(4S,5R)-4,5,6-trihydroxy-2-iminohexanoate + H2O = 2-dehydro-3-deoxy-D-gluconate + NH4(+)
Rhea reaction RHEA:49544

Left side:
- (4S,5R)-4,5,6-trihydroxy-2-iminohexanoate [(4S,5R)-4,5,6-trihydroxy-2-iminohexanoic acid zwitterion]: CHEBI:131707; formula C6H11NO5, charge 0; SMILES [NH2+]=C(C[C@H](O)[C@H](O)CO)C(=O)[O-]
- H2O [water]: CHEBI:15377; formula H2O, charge 0; SMILES O
Right side:
- 2-dehydro-3-deoxy-D-gluconate: CHEBI:57990; formula C6H9O6, charge -1; SMILES O=C([O-])C(=O)C[C@H](O)[C@H](O)CO
- NH4(+) [ammonium]: CHEBI:28938; formula H4N, charge 1; SMILES [NH4+]
Reaction SMILES (left to right): [NH2+]=C(C[C@H](O)[C@H](O)CO)C(=O)[O-].[H]O[H]>>O=C([O-])C(=O)C[C@H](O)[C@H](O)CO.[H][N+]([H])([H])[H]
Status: approved, chemically balanced.
Cross-references: MetaCyc RXN-15573; KEGG R10775
Comment: RHEA:49544 part of RHEA:12488

Literature: PMID:7766176, PMID:7068563, PMID:12686150
